Pathway: S-adenosylmethioninamine biosynthesis
Organism: Stenotrophomonas maltophilia (strain K279a)

Class: Amine and polyamine biosynthesis

Sub-pathway: S-adenosylmethioninamine from S-adenosyl-L-methionine
Step 1 of 1: S-adenosylmethionine decarboxylase proenzyme, gene speD (Smlt4305), UniProt B2FKK7, EC 4.1.1.50
  S-adenosyl-L-methionine + H(+) = S-adenosyl 3-(methylsulfanyl)propylamine + CO2 [RHEA:15981]
  Cofactors: pyruvate
  Function: Catalyzes the decarboxylation of S-adenosylmethionine to S-adenosylmethioninamine (dcAdoMet), the propylamine donor required for the synthesis of the polyamines spermine and spermidine from the diamine putrescine.
  Evidence for the pathway: by sequence model
